MNXR181441: alcohol dehydrogenase [NAD(P)+]

Reaction: NADH + Palustradienal = eicosan-1-ol + NAD(+)
Not balanced or not checked.
Compounds:
- NADH (MNXM10; chebi:57945), C21H27N7O14P2, charge -2, SMILES NC(=O)C1=CN([C@@H]2O[C@H](COP(=O)([O-])OP(=O)([O-])OC[C@H]3O[C@@H](N4C=NC5=C4N=CN=C5N)[C@H](O)[C@@H]3O)[C@@H](O)[C@H]2O)C=CC1
- Palustradienal (MNXM7620; chebi:81595), C20H30O, charge 0, SMILES CC(C)C1=CC2=C(CC1)[C@@]1(C)CCC[C@@](C)(C=O)[C@@H]1CC2
- eicosan-1-ol (MNXM32770; chebi:75627), C20H42O, charge 0, SMILES CCCCCCCCCCCCCCCCCCCCO
- NAD(+) (MNXM8; chebi:57540), C21H26N7O14P2, charge -1, SMILES NC(=O)C1=CC=C[N+]([C@@H]2O[C@H](COP(=O)([O-])OP(=O)([O-])OC[C@H]3O[C@@H](N4C=NC5=C4N=CN=C5N)[C@H](O)[C@@H]3O)[C@@H](O)[C@H]2O)=C1
EC numbers: 1.1.1.71 (alcohol dehydrogenase [NAD(P)(+)])

The same reaction in each source database:
- ModelSEED rxn36112 (alcohol dehydrogenase [NAD(P)+]; ALCOHOL-DEHYDROGENASE-NADP+-RXN.c.metaexp.CPD-7869_CPD-8716_NAD_NADH; alcohol dehydrogenase [NAD(P)]; alcohol:NAD(P)+ oxidoreductase; aldehyde reductase (NADPH/NADH); retinal reductase): NAD + 1-eicosanol = NADH + 11 H+ + Palustradienal
